Recon3D flux-consistent model: Transport, extracellular (part 6 of 20)
Organism: Homo sapiens
2652 reactions and 291 genes.

- L-Asparagine [cytosol] + L-Tryptophan [extracellular space] ⇌ L-Asparagine [extracellular space] + L-Tryptophan [cytosol]. Amino Acid-Polyamine-Organocation (Apc) Tcdb:2.A.3.8.1, encoded by SLC7A5. PMID 14770309, 14770310.
- L-Asparagine [cytosol] + L-Phenylalanine [extracellular space] ⇌ L-Asparagine [extracellular space] + L-Phenylalanine [cytosol]. Amino Acid-Polyamine-Organocation (Apc) Tcdb:2.A.3.8.1, encoded by SLC7A5. PMID 14770309, 14770310.
- L-Asparagine [cytosol] + L-Tyrosine [extracellular space] ⇌ L-Asparagine [extracellular space] + L-Tyrosine [cytosol]. Amino Acid-Polyamine-Organocation (Apc) Tcdb:2.A.3.8.1, encoded by SLC7A5. PMID 14770309, 14770310.
- L-Asparagine [cytosol] + L-Cysteine [extracellular space] ⇌ L-Asparagine [extracellular space] + L-Cysteine [cytosol]. Amino Acid-Polyamine-Organocation (Apc) Tcdb:2.A.3.8.1, encoded by SLC7A5. PMID 14770309, 14770310.
- L-Asparagine [cytosol] + L-Leucine [extracellular space] ⇌ L-Asparagine [extracellular space] + L-Leucine [cytosol]. Amino Acid-Polyamine-Organocation (Apc) Tcdb:2.A.3.8.1, encoded by SLC7A5. PMID 14770309, 14770310.
- L-Asparagine [cytosol] + L-Proline [extracellular space] ⇌ L-Asparagine [extracellular space] + L-Proline [cytosol]. Amino Acid-Polyamine-Organocation (Apc) Tcdb:2.A.3.8.1, encoded by SLC7A5. PMID 14770309, 14770310.
- L-Asparagine [extracellular space] + L-Valine [cytosol] ⇌ L-Asparagine [cytosol] + L-Valine [extracellular space]. Amino Acid-Polyamine-Organocation (Apc) Tcdb:2.A.3.8.1, encoded by SLC7A5. PMID 14770309, 14770310.
- L-Asparagine [extracellular space] + L-Threonine [cytosol] ⇌ L-Asparagine [cytosol] + L-Threonine [extracellular space]. Amino Acid-Polyamine-Organocation (Apc) Tcdb:2.A.3.8.1, encoded by SLC7A5. PMID 14770309, 14770310.
- L-Asparagine [extracellular space] + L-Homoserine [cytosol] ⇌ L-Asparagine [cytosol] + L-Homoserine [extracellular space]. Amino Acid-Polyamine-Organocation (Apc) Tcdb:2.A.3.8.1, encoded by SLC7A5. PMID 14770309, 14770310.
- L-Asparagine [extracellular space] + L-Isoleucine [cytosol] ⇌ L-Asparagine [cytosol] + L-Isoleucine [extracellular space]. Amino Acid-Polyamine-Organocation (Apc) Tcdb:2.A.3.8.1, encoded by SLC7A5. PMID 14770309, 14770310.
- Sodium [extracellular space] + L-Asparagine [cytosol] + Glycine [extracellular space] → Sodium [cytosol] + L-Asparagine [extracellular space] + Glycine [cytosol]. Y+Lat2 Utilized Transport, encoded by SLC7A6. PMID 14770309, 14770310.
- Sodium [extracellular space] + L-Asparagine [extracellular space] + Glycine [cytosol] → Sodium [cytosol] + L-Asparagine [cytosol] + Glycine [extracellular space]. Y+Lat2 Utilized Transport, encoded by SLC7A6. PMID 14770309, 14770310.
- Sodium [extracellular space] + L-Asparagine [cytosol] + L-Methionine [extracellular space] → Sodium [cytosol] + L-Asparagine [extracellular space] + L-Methionine [cytosol]. Y+Lat2 Utilized Transport, encoded by SLC7A6. PMID 14770309, 14770310.
- Sodium [extracellular space] + L-Asparagine [extracellular space] + L-Methionine [cytosol] → Sodium [cytosol] + L-Asparagine [cytosol] + L-Methionine [extracellular space]. Y+Lat2 Utilized Transport, encoded by SLC7A6. PMID 14770309, 14770310.
- Sodium [extracellular space] + L-Asparagine [cytosol] + L-Tryptophan [extracellular space] → Sodium [cytosol] + L-Asparagine [extracellular space] + L-Tryptophan [cytosol]. Y+Lat2 Utilized Transport, encoded by SLC7A6. PMID 14770309, 14770310.
- Sodium [extracellular space] + L-Asparagine [extracellular space] + L-Tryptophan [cytosol] → Sodium [cytosol] + L-Asparagine [cytosol] + L-Tryptophan [extracellular space]. Y+Lat2 Utilized Transport, encoded by SLC7A6. PMID 14770309, 14770310.
- Sodium [extracellular space] + L-Asparagine [cytosol] + L-Phenylalanine [extracellular space] → Sodium [cytosol] + L-Asparagine [extracellular space] + L-Phenylalanine [cytosol]. Y+Lat2 Utilized Transport, encoded by SLC7A6. PMID 14770309, 14770310.
- Sodium [extracellular space] + L-Asparagine [extracellular space] + L-Phenylalanine [cytosol] → Sodium [cytosol] + L-Asparagine [cytosol] + L-Phenylalanine [extracellular space]. Y+Lat2 Utilized Transport, encoded by SLC7A6. PMID 14770309, 14770310.
- Sodium [extracellular space] + L-Asparagine [cytosol] + L-Tyrosine [extracellular space] → Sodium [cytosol] + L-Asparagine [extracellular space] + L-Tyrosine [cytosol]. Y+Lat2 Utilized Transport, encoded by SLC7A6. PMID 14770309, 14770310.
- Sodium [extracellular space] + L-Asparagine [extracellular space] + L-Tyrosine [cytosol] → Sodium [cytosol] + L-Asparagine [cytosol] + L-Tyrosine [extracellular space]. Y+Lat2 Utilized Transport, encoded by SLC7A6. PMID 14770309, 14770310.
- Sodium [extracellular space] + L-Asparagine [cytosol] + L-Leucine [extracellular space] → Sodium [cytosol] + L-Asparagine [extracellular space] + L-Leucine [cytosol]. Y+Lat2 Utilized Transport, encoded by SLC7A6. PMID 14770309, 14770310.
- Sodium [extracellular space] + L-Asparagine [extracellular space] + L-Leucine [cytosol] → Sodium [cytosol] + L-Asparagine [cytosol] + L-Leucine [extracellular space]. Y+Lat2 Utilized Transport, encoded by SLC7A6. PMID 14770309, 14770310.
- Sodium [extracellular space] + L-Asparagine [cytosol] + L-Proline [extracellular space] → Sodium [cytosol] + L-Asparagine [extracellular space] + L-Proline [cytosol]. Y+Lat2 Utilized Transport, encoded by SLC7A6. PMID 14770309, 14770310.
- Sodium [extracellular space] + L-Asparagine [extracellular space] + L-Proline [cytosol] → Sodium [cytosol] + L-Asparagine [cytosol] + L-Proline [extracellular space]. Y+Lat2 Utilized Transport, encoded by SLC7A6. PMID 14770309, 14770310.
- Sodium [extracellular space] + L-Asparagine [cytosol] + L-Valine [extracellular space] → Sodium [cytosol] + L-Asparagine [extracellular space] + L-Valine [cytosol]. Y+Lat2 Utilized Transport, encoded by SLC7A6. PMID 14770309, 14770310.
- Sodium [extracellular space] + L-Asparagine [extracellular space] + L-Valine [cytosol] → Sodium [cytosol] + L-Asparagine [cytosol] + L-Valine [extracellular space]. Y+Lat2 Utilized Transport, encoded by SLC7A6. PMID 14770309, 14770310.
- Sodium [extracellular space] + L-Asparagine [cytosol] + L-Homoserine [extracellular space] → Sodium [cytosol] + L-Asparagine [extracellular space] + L-Homoserine [cytosol]. Y+Lat2 Utilized Transport, encoded by SLC7A6. PMID 14770309, 14770310.
- Sodium [extracellular space] + L-Asparagine [extracellular space] + L-Homoserine [cytosol] → Sodium [cytosol] + L-Asparagine [cytosol] + L-Homoserine [extracellular space]. Y+Lat2 Utilized Transport, encoded by SLC7A6. PMID 14770309, 14770310.
- Sodium [extracellular space] + L-Asparagine [cytosol] + L-Isoleucine [extracellular space] → Sodium [cytosol] + L-Asparagine [extracellular space] + L-Isoleucine [cytosol]. Y+Lat2 Utilized Transport, encoded by SLC7A6. PMID 14770309, 14770310.
- Sodium [extracellular space] + L-Asparagine [extracellular space] + L-Isoleucine [cytosol] → Sodium [cytosol] + L-Asparagine [cytosol] + L-Isoleucine [extracellular space]. Y+Lat2 Utilized Transport, encoded by SLC7A6. PMID 14770309, 14770310.
- L-Asparagine [cytosol] + L-Lysine [extracellular space] → L-Asparagine [extracellular space] + L-Lysine [cytosol]. Amino Acid-Polyamine-Organocation (Apc) Tcdb:2.A.3.8.15, encoded by SLC7A9. PMID 14770309, 14770310.
- Sodium [extracellular space] + L-Asparagine [extracellular space] + L-Lysine [cytosol] → Sodium [cytosol] + L-Asparagine [cytosol] + L-Lysine [extracellular space]. Y+Lat2 Utilized Transport, encoded by SLC7A6. PMID 14770309, 14770310.
- L-Asparagine [cytosol] + Ornithine [extracellular space] → Ornithine [cytosol] + L-Asparagine [extracellular space]. Amino Acid-Polyamine-Organocation (Apc) Tcdb:2.A.3.8.15, encoded by SLC7A9. PMID 14770309, 14770310.
- Sodium [extracellular space] + Ornithine [cytosol] + L-Asparagine [extracellular space] → Sodium [cytosol] + L-Asparagine [cytosol] + Ornithine [extracellular space]. Y+Lat2 Utilized Transport, encoded by SLC7A6. PMID 14770309, 14770310.
- L-Asparagine [cytosol] + L-Histidine [extracellular space] → L-Asparagine [extracellular space] + L-Histidine [cytosol]. Amino Acid-Polyamine-Organocation (Apc) Tcdb:2.A.3.8.15, encoded by SLC7A9. PMID 14770309, 14770310.
- Sodium [extracellular space] + L-Asparagine [extracellular space] + L-Histidine [cytosol] → Sodium [cytosol] + L-Asparagine [cytosol] + L-Histidine [extracellular space]. Y+Lat2 Utilized Transport, encoded by SLC7A6. PMID 14770309, 14770310.
- L-Asparagine [cytosol] + L-Citrulline [extracellular space] → L-Asparagine [extracellular space] + L-Citrulline [cytosol]. Amino Acid-Polyamine-Organocation (Apc) Tcdb:2.A.3.8.15, encoded by SLC7A9. PMID 14770309, 14770310.
- Sodium [extracellular space] + L-Asparagine [extracellular space] + L-Citrulline [cytosol] → Sodium [cytosol] + L-Asparagine [cytosol] + L-Citrulline [extracellular space]. Y+Lat2 Utilized Transport, encoded by SLC7A6. PMID 14770309, 14770310.
- L-Asparagine [extracellular space] ⇌ L-Asparagine [cytosol]. Major Facilitator (Mfs) Tcdb:2.A.1.44.1, encoded by SLC43A1. PMID 10049700, 10574970, 11389679, 11557028, 11564694, 12824232, 12930836, 14574404, 16288981, 911815.
- L-Citrulline [cytosol] + L-Histidine [extracellular space] ⇌ L-Histidine [cytosol] + L-Citrulline [extracellular space]. Y+Lat2 Utilized Transport, encoded by SLC7A6. PMID 14770309, 14770310.
- Glycine [cytosol] + L-Citrulline [extracellular space] → Glycine [extracellular space] + L-Citrulline [cytosol]. Amino Acid-Polyamine-Organocation (Apc) Tcdb:2.A.3.8.15, encoded by SLC7A9. PMID 14770309, 14770310.
- Sodium [extracellular space] + Glycine [extracellular space] + L-Citrulline [cytosol] → Sodium [cytosol] + Glycine [cytosol] + L-Citrulline [extracellular space]. Y+Lat2 Utilized Transport, encoded by SLC7A6. PMID 14770309, 14770310.
- L-Glutamine [cytosol] + L-Citrulline [extracellular space] → L-Glutamine [extracellular space] + L-Citrulline [cytosol]. Amino Acid-Polyamine-Organocation (Apc) Tcdb:2.A.3.8.15, encoded by SLC7A9. PMID 14770309, 14770310.
- Sodium [extracellular space] + L-Glutamine [extracellular space] + L-Citrulline [cytosol] → Sodium [cytosol] + L-Glutamine [cytosol] + L-Citrulline [extracellular space]. Y+Lat2 Utilized Transport, encoded by SLC7A6. PMID 14770309, 14770310.
- L-Serine [cytosol] + L-Citrulline [extracellular space] → L-Serine [extracellular space] + L-Citrulline [cytosol]. Amino Acid-Polyamine-Organocation (Apc) Tcdb:2.A.3.8.15, encoded by SLC7A9. PMID 14770309, 14770310.
- Sodium [extracellular space] + L-Serine [extracellular space] + L-Citrulline [cytosol] → Sodium [cytosol] + L-Serine [cytosol] + L-Citrulline [extracellular space]. Y+Lat2 Utilized Transport, encoded by SLC7A6. PMID 14770309, 14770310.
- L-Methionine [cytosol] + L-Citrulline [extracellular space] → L-Citrulline [cytosol] + L-Methionine [extracellular space]. Amino Acid-Polyamine-Organocation (Apc) Tcdb:2.A.3.8.15, encoded by SLC7A9. PMID 14770309, 14770310.
- Sodium [extracellular space] + L-Citrulline [cytosol] + L-Methionine [extracellular space] → Sodium [cytosol] + L-Methionine [cytosol] + L-Citrulline [extracellular space]. Y+Lat2 Utilized Transport, encoded by SLC7A6. PMID 14770309, 14770310.
- L-Tryptophan [cytosol] + L-Citrulline [extracellular space] → L-Citrulline [cytosol] + L-Tryptophan [extracellular space]. Amino Acid-Polyamine-Organocation (Apc) Tcdb:2.A.3.8.15, encoded by SLC7A9. PMID 14770309, 14770310.
- Sodium [extracellular space] + L-Citrulline [cytosol] + L-Tryptophan [extracellular space] → Sodium [cytosol] + L-Tryptophan [cytosol] + L-Citrulline [extracellular space]. Y+Lat2 Utilized Transport, encoded by SLC7A6. PMID 14770309, 14770310.
- L-Phenylalanine [cytosol] + L-Citrulline [extracellular space] → L-Citrulline [cytosol] + L-Phenylalanine [extracellular space]. Amino Acid-Polyamine-Organocation (Apc) Tcdb:2.A.3.8.15, encoded by SLC7A9. PMID 14770309, 14770310.
- Sodium [extracellular space] + L-Citrulline [cytosol] + L-Phenylalanine [extracellular space] → Sodium [cytosol] + L-Phenylalanine [cytosol] + L-Citrulline [extracellular space]. Y+Lat2 Utilized Transport, encoded by SLC7A6. PMID 14770309, 14770310.
- L-Tyrosine [cytosol] + L-Citrulline [extracellular space] → L-Citrulline [cytosol] + L-Tyrosine [extracellular space]. Amino Acid-Polyamine-Organocation (Apc) Tcdb:2.A.3.8.15, encoded by SLC7A9. PMID 14770309, 14770310.
- Sodium [extracellular space] + L-Citrulline [cytosol] + L-Tyrosine [extracellular space] → Sodium [cytosol] + L-Tyrosine [cytosol] + L-Citrulline [extracellular space]. Y+Lat2 Utilized Transport, encoded by SLC7A6. PMID 14770309, 14770310.
- L-Cysteine [cytosol] + L-Citrulline [extracellular space] → L-Cysteine [extracellular space] + L-Citrulline [cytosol]. Amino Acid-Polyamine-Organocation (Apc) Tcdb:2.A.3.8.15, encoded by SLC7A9. PMID 14770309, 14770310.
- Sodium [extracellular space] + L-Cysteine [extracellular space] + L-Citrulline [cytosol] → Sodium [cytosol] + L-Cysteine [cytosol] + L-Citrulline [extracellular space]. Y+Lat2 Utilized Transport, encoded by SLC7A6. PMID 14770309, 14770310.
- L-Leucine [cytosol] + L-Citrulline [extracellular space] → L-Citrulline [cytosol] + L-Leucine [extracellular space]. Amino Acid-Polyamine-Organocation (Apc) Tcdb:2.A.3.8.15, encoded by SLC7A9. PMID 14770309, 14770310.
- Sodium [extracellular space] + L-Citrulline [cytosol] + L-Leucine [extracellular space] → Sodium [cytosol] + L-Leucine [cytosol] + L-Citrulline [extracellular space]. Y+Lat2 Utilized Transport, encoded by SLC7A6. PMID 14770309, 14770310.
- L-Proline [cytosol] + L-Citrulline [extracellular space] → L-Citrulline [cytosol] + L-Proline [extracellular space]. Amino Acid-Polyamine-Organocation (Apc) Tcdb:2.A.3.8.15, encoded by SLC7A9. PMID 14770309, 14770310.
- Sodium [extracellular space] + L-Citrulline [cytosol] + L-Proline [extracellular space] → Sodium [cytosol] + L-Proline [cytosol] + L-Citrulline [extracellular space]. Y+Lat2 Utilized Transport, encoded by SLC7A6. PMID 14770309, 14770310.
- L-Valine [cytosol] + L-Citrulline [extracellular space] → L-Citrulline [cytosol] + L-Valine [extracellular space]. Amino Acid-Polyamine-Organocation (Apc) Tcdb:2.A.3.8.15, encoded by SLC7A9. PMID 14770309, 14770310.
- Sodium [extracellular space] + L-Citrulline [cytosol] + L-Valine [extracellular space] → Sodium [cytosol] + L-Valine [cytosol] + L-Citrulline [extracellular space]. Y+Lat2 Utilized Transport, encoded by SLC7A6. PMID 14770309, 14770310.
- L-Threonine [cytosol] + L-Citrulline [extracellular space] → L-Threonine [extracellular space] + L-Citrulline [cytosol]. Amino Acid-Polyamine-Organocation (Apc) Tcdb:2.A.3.8.15, encoded by SLC7A9. PMID 14770309, 14770310.
- Sodium [extracellular space] + L-Threonine [extracellular space] + L-Citrulline [cytosol] → Sodium [cytosol] + L-Threonine [cytosol] + L-Citrulline [extracellular space]. Y+Lat2 Utilized Transport, encoded by SLC7A6. PMID 14770309, 14770310.
- L-Homoserine [cytosol] + L-Citrulline [extracellular space] → L-Citrulline [cytosol] + L-Homoserine [extracellular space]. Amino Acid-Polyamine-Organocation (Apc) Tcdb:2.A.3.8.15, encoded by SLC7A9. PMID 14770309, 14770310.
- Sodium [extracellular space] + L-Citrulline [cytosol] + L-Homoserine [extracellular space] → Sodium [cytosol] + L-Homoserine [cytosol] + L-Citrulline [extracellular space]. Y+Lat2 Utilized Transport, encoded by SLC7A6. PMID 14770309, 14770310.
- L-Isoleucine [cytosol] + L-Citrulline [extracellular space] → L-Citrulline [cytosol] + L-Isoleucine [extracellular space]. Amino Acid-Polyamine-Organocation (Apc) Tcdb:2.A.3.8.15, encoded by SLC7A9. PMID 14770309, 14770310.
- Sodium [extracellular space] + L-Citrulline [cytosol] + L-Isoleucine [extracellular space] → Sodium [cytosol] + L-Isoleucine [cytosol] + L-Citrulline [extracellular space]. Y+Lat2 Utilized Transport, encoded by SLC7A6. PMID 14770309, 14770310.
- L-Isoleucine [extracellular space] ⇌ L-Isoleucine [cytosol]. Transport of L-Isoleucine  via Diffusion, encoded by SLC43A1 or SLC43A2. PMID 12930836, 14624363, 15659399.
- Glycine [extracellular space] + L-Isoleucine [cytosol] ⇌ Glycine [cytosol] + L-Isoleucine [extracellular space]. Amino Acid-Polyamine-Organocation (Apc) Tcdb:2.A.3.8.1, encoded by SLC7A5. PMID 14770309, 14770310.
- L-Cysteine [cytosol] + Glycine [extracellular space] ⇌ L-Cysteine [extracellular space] + Glycine [cytosol]. L-Cysteine/Glycine Reversible Exchanger, encoded by (SLC3A2 and SLC7A8) or (SLC3A2 and SLC7A8) or (SLC7A10 and SLC3A2). PMID 10734121, 10863037, 14770310. Merged CYSGLYexR and CYSGLYex - (May 2011) IT
- Sodium [extracellular space] + L-Cysteine [extracellular space] + L-Glutamine [cytosol] → Sodium [cytosol] + L-Cysteine [cytosol] + L-Glutamine [extracellular space]. L-Cysteine/L-Glutamine Na-Dependent Exchange (Cys-L In), encoded by SLC1A5. PMID 14530974. SAB  see Kanai and Hediger 2004 (2003), PMID 14530974
- L-Cysteine [extracellular space] ⇌ L-Cysteine [cytosol]. Transport of L-Cysteine  via Diffusion, encoded by SLC43A2. PMID 14624363, 15659399.
- Sodium [extracellular space] + L-Cysteine [cytosol] + L-Glutamine [extracellular space] → Sodium [cytosol] + L-Cysteine [extracellular space] + L-Glutamine [cytosol]. L-Cysteine/L-Glutamine Na-Dependent Exchange (Gln-L In), encoded by SLC1A5. PMID 14530974. SAB  see Kanai and Hediger 2004 (2003), PMID 14530974
- Sodium [extracellular space] + L-Cysteine [extracellular space] + L-Serine [cytosol] → Sodium [cytosol] + L-Cysteine [cytosol] + L-Serine [extracellular space]. L-Serine/L-Cysteine Na-Dependent Exchange (Cys-L In), encoded by SLC1A4 or SLC1A5. PMID 14530974. SAB  see Kanai and Hediger 2004 (2003), PMID 14530974
- Sodium [extracellular space] + L-Cysteine [cytosol] + L-Serine [extracellular space] → Sodium [cytosol] + L-Cysteine [extracellular space] + L-Serine [cytosol]. L-Serine/L-Cysteine Na-Dependent Exchange (Ser-L In), encoded by SLC1A4 or SLC1A5. PMID 14530974. SAB  see Kanai and Hediger 2004 (2003), PMID 14530974
- Sodium [extracellular space] + L-Cysteine [extracellular space] → Sodium [cytosol] + L-Cysteine [cytosol]. Transport of L-Cysteine   via Sodium Symport, Reversible, encoded by SLC6A14 or SLC38A2 or (SLC6A19 and CLTRN) or (SLC6A19 and ACE2). PMID 11133652, 12719981.
- Sodium [extracellular space] + L-Cysteine [cytosol] + L-Threonine [extracellular space] → Sodium [cytosol] + L-Cysteine [extracellular space] + L-Threonine [cytosol]. L-Cysteine/L-Threonine Na-Dependent Exchange (Thr-L In), encoded by SLC1A4 or SLC1A5. PMID 14530974. SAB  see Kanai and Hediger 2004 (2003), PMID 14530974
- Sodium [extracellular space] + L-Cysteine [extracellular space] + L-Threonine [cytosol] → Sodium [cytosol] + L-Cysteine [cytosol] + L-Threonine [extracellular space]. L-Cysteine/L-Threonine Na-Dependent Exchange (Cys-L In), encoded by SLC1A4 or SLC1A5. PMID 14530974. SAB  see Kanai and Hediger 2004 (2003), PMID 14530974
- L-Cysteine [cytosol] + L-Serine [extracellular space] ⇌ L-Cysteine [extracellular space] + L-Serine [cytosol]. Amino Acid-Polyamine-Organocation (Apc) Tcdb:2.A.3.8.1, encoded by SLC7A5. PMID 14770309, 14770310.
- L-Cysteine [cytosol] + L-Methionine [extracellular space] ⇌ L-Cysteine [extracellular space] + L-Methionine [cytosol]. Amino Acid-Polyamine-Organocation (Apc) Tcdb:2.A.3.8.1, encoded by SLC7A5. PMID 14770309, 14770310.
- L-Cysteine [cytosol] + L-Tryptophan [extracellular space] ⇌ L-Cysteine [extracellular space] + L-Tryptophan [cytosol]. Amino Acid-Polyamine-Organocation (Apc) Tcdb:2.A.3.8.1, encoded by SLC7A5. PMID 14770309, 14770310.
- L-Cysteine [cytosol] + L-Phenylalanine [extracellular space] ⇌ L-Cysteine [extracellular space] + L-Phenylalanine [cytosol]. Amino Acid-Polyamine-Organocation (Apc) Tcdb:2.A.3.8.1, encoded by SLC7A5. PMID 14770309, 14770310.
- L-Cysteine [cytosol] + L-Tyrosine [extracellular space] ⇌ L-Cysteine [extracellular space] + L-Tyrosine [cytosol]. Amino Acid-Polyamine-Organocation (Apc) Tcdb:2.A.3.8.1, encoded by SLC7A5. PMID 14770309, 14770310.
- L-Cysteine [extracellular space] + L-Leucine [cytosol] ⇌ L-Cysteine [cytosol] + L-Leucine [extracellular space]. Amino Acid-Polyamine-Organocation (Apc) Tcdb:2.A.3.8.1, encoded by SLC7A5. PMID 14770309, 14770310.
- L-Cysteine [extracellular space] + L-Proline [cytosol] ⇌ L-Cysteine [cytosol] + L-Proline [extracellular space]. Amino Acid-Polyamine-Organocation (Apc) Tcdb:2.A.3.8.1, encoded by SLC7A5. PMID 14770309, 14770310.
- L-Cysteine [extracellular space] + L-Valine [cytosol] ⇌ L-Cysteine [cytosol] + L-Valine [extracellular space]. Amino Acid-Polyamine-Organocation (Apc) Tcdb:2.A.3.8.1, encoded by SLC7A5. PMID 14770309, 14770310.
- L-Cysteine [extracellular space] + L-Threonine [cytosol] ⇌ L-Cysteine [cytosol] + L-Threonine [extracellular space]. Amino Acid-Polyamine-Organocation (Apc) Tcdb:2.A.3.8.1, encoded by SLC7A5. PMID 14770309, 14770310.
- L-Cysteine [extracellular space] + L-Homoserine [cytosol] ⇌ L-Cysteine [cytosol] + L-Homoserine [extracellular space]. Amino Acid-Polyamine-Organocation (Apc) Tcdb:2.A.3.8.1, encoded by SLC7A5. PMID 14770309, 14770310.
- L-Cysteine [extracellular space] + L-Isoleucine [cytosol] ⇌ L-Cysteine [cytosol] + L-Isoleucine [extracellular space]. Amino Acid-Polyamine-Organocation (Apc) Tcdb:2.A.3.8.1, encoded by SLC7A5. PMID 14770309, 14770310.
- Sodium [extracellular space] + L-Cysteine [cytosol] + Glycine [extracellular space] → Sodium [cytosol] + L-Cysteine [extracellular space] + Glycine [cytosol]. Y+Lat2 Utilized Transport, encoded by SLC7A6. PMID 14770309, 14770310.
- Sodium [extracellular space] + L-Cysteine [extracellular space] + Glycine [cytosol] → Sodium [cytosol] + L-Cysteine [cytosol] + Glycine [extracellular space]. Y+Lat2 Utilized Transport, encoded by SLC7A6. PMID 14770309, 14770310.
- Sodium [extracellular space] + L-Cysteine [cytosol] + L-Methionine [extracellular space] → Sodium [cytosol] + L-Cysteine [extracellular space] + L-Methionine [cytosol]. Y+Lat2 Utilized Transport, encoded by SLC7A6. PMID 14770309, 14770310.
- Sodium [extracellular space] + L-Cysteine [extracellular space] + L-Methionine [cytosol] → Sodium [cytosol] + L-Cysteine [cytosol] + L-Methionine [extracellular space]. Y+Lat2 Utilized Transport, encoded by SLC7A6. PMID 14770309, 14770310.
- Sodium [extracellular space] + L-Cysteine [cytosol] + L-Tryptophan [extracellular space] → Sodium [cytosol] + L-Cysteine [extracellular space] + L-Tryptophan [cytosol]. Y+Lat2 Utilized Transport, encoded by SLC7A6. PMID 14770309, 14770310.
- Sodium [extracellular space] + L-Cysteine [extracellular space] + L-Tryptophan [cytosol] → Sodium [cytosol] + L-Cysteine [cytosol] + L-Tryptophan [extracellular space]. Y+Lat2 Utilized Transport, encoded by SLC7A6. PMID 14770309, 14770310.
- Sodium [extracellular space] + L-Cysteine [cytosol] + L-Phenylalanine [extracellular space] → Sodium [cytosol] + L-Cysteine [extracellular space] + L-Phenylalanine [cytosol]. Y+Lat2 Utilized Transport, encoded by SLC7A6. PMID 14770309, 14770310.
- Sodium [extracellular space] + L-Cysteine [extracellular space] + L-Phenylalanine [cytosol] → Sodium [cytosol] + L-Cysteine [cytosol] + L-Phenylalanine [extracellular space]. Y+Lat2 Utilized Transport, encoded by SLC7A6. PMID 14770309, 14770310.
- Sodium [extracellular space] + L-Cysteine [cytosol] + L-Tyrosine [extracellular space] → Sodium [cytosol] + L-Cysteine [extracellular space] + L-Tyrosine [cytosol]. Y+Lat2 Utilized Transport, encoded by SLC7A6. PMID 14770309, 14770310.
- Sodium [extracellular space] + L-Cysteine [extracellular space] + L-Tyrosine [cytosol] → Sodium [cytosol] + L-Cysteine [cytosol] + L-Tyrosine [extracellular space]. Y+Lat2 Utilized Transport, encoded by SLC7A6. PMID 14770309, 14770310.
- Sodium [extracellular space] + L-Cysteine [cytosol] + L-Leucine [extracellular space] → Sodium [cytosol] + L-Cysteine [extracellular space] + L-Leucine [cytosol]. Y+Lat2 Utilized Transport, encoded by SLC7A6. PMID 14770309, 14770310.
- Sodium [extracellular space] + L-Cysteine [extracellular space] + L-Leucine [cytosol] → Sodium [cytosol] + L-Cysteine [cytosol] + L-Leucine [extracellular space]. Y+Lat2 Utilized Transport, encoded by SLC7A6. PMID 14770309, 14770310.
- Sodium [extracellular space] + L-Cysteine [cytosol] + L-Proline [extracellular space] → Sodium [cytosol] + L-Cysteine [extracellular space] + L-Proline [cytosol]. Y+Lat2 Utilized Transport, encoded by SLC7A6. PMID 14770309, 14770310.
- Sodium [extracellular space] + L-Cysteine [extracellular space] + L-Proline [cytosol] → Sodium [cytosol] + L-Cysteine [cytosol] + L-Proline [extracellular space]. Y+Lat2 Utilized Transport, encoded by SLC7A6. PMID 14770309, 14770310.
- Sodium [extracellular space] + L-Cysteine [cytosol] + L-Valine [extracellular space] → Sodium [cytosol] + L-Cysteine [extracellular space] + L-Valine [cytosol]. Y+Lat2 Utilized Transport, encoded by SLC7A6. PMID 14770309, 14770310.
- Sodium [extracellular space] + L-Cysteine [extracellular space] + L-Valine [cytosol] → Sodium [cytosol] + L-Cysteine [cytosol] + L-Valine [extracellular space]. Y+Lat2 Utilized Transport, encoded by SLC7A6. PMID 14770309, 14770310.
- Sodium [extracellular space] + L-Cysteine [cytosol] + L-Homoserine [extracellular space] → Sodium [cytosol] + L-Cysteine [extracellular space] + L-Homoserine [cytosol]. Y+Lat2 Utilized Transport, encoded by SLC7A6. PMID 14770309, 14770310.
- Sodium [extracellular space] + L-Cysteine [extracellular space] + L-Homoserine [cytosol] → Sodium [cytosol] + L-Cysteine [cytosol] + L-Homoserine [extracellular space]. Y+Lat2 Utilized Transport, encoded by SLC7A6. PMID 14770309, 14770310.
- Sodium [extracellular space] + L-Cysteine [cytosol] + L-Isoleucine [extracellular space] → Sodium [cytosol] + L-Cysteine [extracellular space] + L-Isoleucine [cytosol]. Y+Lat2 Utilized Transport, encoded by SLC7A6. PMID 14770309, 14770310.
- Sodium [extracellular space] + L-Cysteine [extracellular space] + L-Isoleucine [cytosol] → Sodium [cytosol] + L-Cysteine [cytosol] + L-Isoleucine [extracellular space]. Y+Lat2 Utilized Transport, encoded by SLC7A6. PMID 14770309, 14770310.
- L-Cysteine [cytosol] + L-Lysine [extracellular space] → L-Cysteine [extracellular space] + L-Lysine [cytosol]. Amino Acid-Polyamine-Organocation (Apc) Tcdb:2.A.3.8.15, encoded by SLC7A9. PMID 14770309, 14770310.
- Sodium [extracellular space] + L-Cysteine [extracellular space] + L-Lysine [cytosol] → Sodium [cytosol] + L-Cysteine [cytosol] + L-Lysine [extracellular space]. Y+Lat2 Utilized Transport, encoded by SLC7A6. PMID 14770309, 14770310.
- L-Cysteine [cytosol] + Ornithine [extracellular space] → Ornithine [cytosol] + L-Cysteine [extracellular space]. Amino Acid-Polyamine-Organocation (Apc) Tcdb:2.A.3.8.15, encoded by SLC7A9. PMID 14770309, 14770310.
- Sodium [extracellular space] + Ornithine [cytosol] + L-Cysteine [extracellular space] → Sodium [cytosol] + L-Cysteine [cytosol] + Ornithine [extracellular space]. Y+Lat2 Utilized Transport, encoded by SLC7A6. PMID 14770309, 14770310.
- L-Cysteine [cytosol] + L-Histidine [extracellular space] → L-Cysteine [extracellular space] + L-Histidine [cytosol]. Amino Acid-Polyamine-Organocation (Apc) Tcdb:2.A.3.8.15, encoded by SLC7A9. PMID 14770309, 14770310.
- Sodium [extracellular space] + L-Cysteine [extracellular space] + L-Histidine [cytosol] → Sodium [cytosol] + L-Cysteine [cytosol] + L-Histidine [extracellular space]. Y+Lat2 Utilized Transport, encoded by SLC7A6. PMID 14770309, 14770310.
- H+ [cytosol] + Sodium [extracellular space] + L-Cysteine [extracellular space] ⇌ H+ [extracellular space] + Sodium [cytosol] + L-Cysteine [cytosol]. Transport of L-Cysteine with Symport of Sodium And Antiport of Proton by Snat5 Transporter, encoded by SLC38A5. PMID 12845534, 18195088. SNAT5 performs both symport with sodium and antiport with proton, for the net transport of neutral amino acid into the cell. Cellular localization has been reported in stomach, brain, liver, lung, small intestine, spleen, colon and kidney. (PMID: 12845534)
- Sodium [extracellular space] + L-Histidine [extracellular space] → Sodium [cytosol] + L-Histidine [cytosol]. L-Histidine Transport in via Sodium Symport, encoded by SLC6A14 or SLC38A2. PMID 10747860, 10930503.
- H+ [cytosol] + 2 Sodium [extracellular space] + L-Histidine [extracellular space] ⇌ H+ [extracellular space] + 2 Sodium [cytosol] + L-Histidine [cytosol]. Histidine Transport (Na, H Coupled), encoded by SLC38A3. PMID 10823827, 12845534. SAB based om PMID 10823827
- L-Lysine [extracellular space] + L-Histidine [cytosol] ⇌ L-Lysine [cytosol] + L-Histidine [extracellular space]. Y+Lat2 Utilized Transport, encoded by SLC7A6. PMID 14770309, 14770310.
- L-Histidine [extracellular space] → L-Histidine [cytosol]. L-Histidine Transport via Diffusion (Extracellular to Cytosol), encoded by SLC38A4. PMID 11342143, 11414754.
- L-Histidine [cytosol] + Ornithine [extracellular space] ⇌ Ornithine [cytosol] + L-Histidine [extracellular space]. Y+Lat2 Utilized Transport, encoded by SLC7A6. PMID 14770309, 14770310.
- Glycine [cytosol] + L-Histidine [extracellular space] → Glycine [extracellular space] + L-Histidine [cytosol]. Amino Acid-Polyamine-Organocation (Apc) Tcdb:2.A.3.8.15, encoded by SLC7A9. PMID 14770309, 14770310.
- Sodium [extracellular space] + Glycine [extracellular space] → Sodium [cytosol] + Glycine [cytosol]. Transport of Glycine  via Sodium Symport, encoded by SLC38A1 or SLC6A14 or SLC38A2 or SLC38A4 or (SLC6A19 and CLTRN) or (SLC6A19 and ACE2). PMID 10747860, 10891391, 10930503, 11325958, 11342143, 11414754. SAB irreversible
- H2O [cytosol] + ATP [cytosol] + Glycine [cytosol] → H+ [cytosol] + ADP [cytosol] + Orthophosphate [cytosol] + Glycine [extracellular space]. Secretion of Glycine  via Secretory Vesicle (ATP Driven), encoded by SLC32A1. PMID 12750892, 15383652. SAB This reaction represents the ATP driven secretion of glu from the cell.  It leaves out the vesicle because a compartment is not available for that. ATP demand is not known for sure stoichiometrically, but 1:1 H coupling ratio is assumed, which could translate to 3 gly/ATP.
- Glycine [cytosol] + D-Serine [extracellular space] ⇌ Glycine [extracellular space] + D-Serine [cytosol]. D-Serine/Glycine Reversible Antiport, encoded by SLC7A10 and SLC3A2. PMID 10734121, 10863037, 14770310.
- Glycine [cytosol] + L-Serine [extracellular space] ⇌ Glycine [extracellular space] + L-Serine [cytosol]. L-Serine/Glycine Reversible Antiport, encoded by SLC7A10 and SLC3A2. PMID 10734121, 10863037, 14770310.
- Glycine [cytosol] + L-Threonine [extracellular space] ⇌ Glycine [extracellular space] + L-Threonine [cytosol]. L-Threonine/Glycine Reversible Antiport, encoded by SLC7A10 and SLC3A2. PMID 10734121, 10863037, 14770310.
- L-Glutamine [cytosol] + Glycine [extracellular space] ⇌ L-Glutamine [extracellular space] + Glycine [cytosol]. Amino Acid-Polyamine-Organocation (Apc) Tcdb:2.A.3.8.1, encoded by SLC7A5. PMID 14770309, 14770310.
- Sodium [extracellular space] + L-Glutamine [extracellular space] + L-Serine [cytosol] → Sodium [cytosol] + L-Glutamine [cytosol] + L-Serine [extracellular space]. L-Serine/L-Glutamine Na-Dependent Exchange (Gln-L In), encoded by SLC1A5. PMID 14530974. SAB  see Kanai and Hediger 2004 (2003), PMID 14530974
- H+ [cytosol] + 2 Sodium [extracellular space] + L-Glutamine [extracellular space] ⇌ H+ [extracellular space] + 2 Sodium [cytosol] + L-Glutamine [cytosol]. Glutamine Transport (Na, H Coupled), encoded by SLC38A5 or SLC38A3. PMID 10823827, 12845534. SAB based om PMID 10823827
- L-Glutamine [cytosol] + D-Serine [extracellular space] ⇌ L-Glutamine [extracellular space] + D-Serine [cytosol]. D-Serine/Glutamine Reversible Antiport, encoded by SLC7A10 and SLC3A2. PMID 10734121, 10863037, 14770310.
- Sodium [extracellular space] + L-Glutamine [extracellular space] + L-Threonine [cytosol] → Sodium [cytosol] + L-Glutamine [cytosol] + L-Threonine [extracellular space]. L-Threonine/L-Glutamine Na-Dependent Exchange (Gln-L In), encoded by SLC1A5. PMID 14530974. SAB  see Kanai and Hediger 2004 (2003), PMID 14530974
- L-Glutamine [cytosol] + L-Serine [extracellular space] ⇌ L-Glutamine [extracellular space] + L-Serine [cytosol]. L-Serine/Glutamine Reversible Antiport, encoded by SLC7A10 and SLC3A2. PMID 10734121, 10863037, 14770310.
- L-Glutamine [cytosol] + L-Threonine [extracellular space] ⇌ L-Glutamine [extracellular space] + L-Threonine [cytosol]. L-Threonine/Glycine Reversible Antiport, encoded by SLC7A10 and SLC3A2. PMID 10734121, 10863037, 14770310.
- L-Glutamine [extracellular space] + L-Methionine [cytosol] ⇌ L-Glutamine [cytosol] + L-Methionine [extracellular space]. Amino Acid-Polyamine-Organocation (Apc) Tcdb:2.A.3.8.1, encoded by SLC7A5. PMID 14770309, 14770310.
- Sodium [extracellular space] + L-Glutamine [cytosol] + L-Serine [extracellular space] → Sodium [cytosol] + L-Glutamine [extracellular space] + L-Serine [cytosol]. L-Serine/L-Glutamine Na-Dependent Exchange (Ser-L In), encoded by SLC1A5. PMID 14530974. SAB  see Kanai and Hediger 2004 (2003), PMID 14530974
- L-Glutamine [extracellular space] + L-Tryptophan [cytosol] ⇌ L-Glutamine [cytosol] + L-Tryptophan [extracellular space]. Amino Acid-Polyamine-Organocation (Apc) Tcdb:2.A.3.8.1, encoded by SLC7A5. PMID 14770309, 14770310.
- Sodium [extracellular space] + L-Glutamine [cytosol] + L-Threonine [extracellular space] → Sodium [cytosol] + L-Glutamine [extracellular space] + L-Threonine [cytosol]. L-Threonine/L-Glutamine Na-Dependent Exchange (Thr-L In), encoded by SLC1A5. PMID 14530974. SAB  see Kanai and Hediger 2004 (2003), PMID 14530974
- L-Glutamine [extracellular space] + L-Phenylalanine [cytosol] ⇌ L-Glutamine [cytosol] + L-Phenylalanine [extracellular space]. Amino Acid-Polyamine-Organocation (Apc) Tcdb:2.A.3.8.1, encoded by SLC7A5. PMID 14770309, 14770310.
- L-Glutamine [extracellular space] + L-Tyrosine [cytosol] ⇌ L-Glutamine [cytosol] + L-Tyrosine [extracellular space]. Amino Acid-Polyamine-Organocation (Apc) Tcdb:2.A.3.8.1, encoded by SLC7A5. PMID 14770309, 14770310.
- L-Glutamine [extracellular space] + L-Leucine [cytosol] ⇌ L-Glutamine [cytosol] + L-Leucine [extracellular space]. Amino Acid-Polyamine-Organocation (Apc) Tcdb:2.A.3.8.1, encoded by SLC7A5. PMID 14770309, 14770310.
- L-Glutamine [extracellular space] + L-Proline [cytosol] ⇌ L-Glutamine [cytosol] + L-Proline [extracellular space]. Amino Acid-Polyamine-Organocation (Apc) Tcdb:2.A.3.8.1, encoded by SLC7A5. PMID 14770309, 14770310.
- L-Glutamine [extracellular space] + L-Valine [cytosol] ⇌ L-Glutamine [cytosol] + L-Valine [extracellular space]. Amino Acid-Polyamine-Organocation (Apc) Tcdb:2.A.3.8.1, encoded by SLC7A5. PMID 14770309, 14770310.
- L-Glutamine [extracellular space] + L-Homoserine [cytosol] ⇌ L-Glutamine [cytosol] + L-Homoserine [extracellular space]. Amino Acid-Polyamine-Organocation (Apc) Tcdb:2.A.3.8.1, encoded by SLC7A5. PMID 14770309, 14770310.
- L-Glutamine [extracellular space] + L-Isoleucine [cytosol] ⇌ L-Glutamine [cytosol] + L-Isoleucine [extracellular space]. Amino Acid-Polyamine-Organocation (Apc) Tcdb:2.A.3.8.1, encoded by SLC7A5. PMID 14770309, 14770310.
- Sodium [extracellular space] + L-Glutamine [cytosol] + Glycine [extracellular space] → Sodium [cytosol] + L-Glutamine [extracellular space] + Glycine [cytosol]. Y+Lat2 Utilized Transport, encoded by SLC7A6. PMID 14770309, 14770310.
- Sodium [extracellular space] + L-Glutamine [extracellular space] + Glycine [cytosol] → Sodium [cytosol] + L-Glutamine [cytosol] + Glycine [extracellular space]. Y+Lat2 Utilized Transport, encoded by SLC7A6. PMID 14770309, 14770310.
- Sodium [extracellular space] + L-Glutamine [cytosol] + L-Methionine [extracellular space] → Sodium [cytosol] + L-Glutamine [extracellular space] + L-Methionine [cytosol]. Y+Lat2 Utilized Transport, encoded by SLC7A6. PMID 14770309, 14770310.
- Sodium [extracellular space] + L-Glutamine [extracellular space] + L-Methionine [cytosol] → Sodium [cytosol] + L-Glutamine [cytosol] + L-Methionine [extracellular space]. Y+Lat2 Utilized Transport, encoded by SLC7A6. PMID 14770309, 14770310.
- Sodium [extracellular space] + L-Glutamine [cytosol] + L-Tryptophan [extracellular space] → Sodium [cytosol] + L-Glutamine [extracellular space] + L-Tryptophan [cytosol]. Y+Lat2 Utilized Transport, encoded by SLC7A6. PMID 14770309, 14770310.
- Sodium [extracellular space] + L-Glutamine [extracellular space] + L-Tryptophan [cytosol] → Sodium [cytosol] + L-Glutamine [cytosol] + L-Tryptophan [extracellular space]. Y+Lat2 Utilized Transport, encoded by SLC7A6. PMID 14770309, 14770310.
- Sodium [extracellular space] + L-Glutamine [cytosol] + L-Phenylalanine [extracellular space] → Sodium [cytosol] + L-Glutamine [extracellular space] + L-Phenylalanine [cytosol]. Y+Lat2 Utilized Transport, encoded by SLC7A6. PMID 14770309, 14770310.
- Sodium [extracellular space] + L-Glutamine [extracellular space] + L-Phenylalanine [cytosol] → Sodium [cytosol] + L-Glutamine [cytosol] + L-Phenylalanine [extracellular space]. Y+Lat2 Utilized Transport, encoded by SLC7A6. PMID 14770309, 14770310.
- Sodium [extracellular space] + L-Glutamine [cytosol] + L-Tyrosine [extracellular space] → Sodium [cytosol] + L-Glutamine [extracellular space] + L-Tyrosine [cytosol]. Y+Lat2 Utilized Transport, encoded by SLC7A6. PMID 14770309, 14770310.